A drug

[Efficacy]
  Active immunization (influenza A)

[Interactions]
  Drug interaction

[Class]
  Antiviral
  DG01686  Inactivated vaccine

This drug is Emulsified influenza HA vaccine (A/H1N1).
KEGG drug D09725
Also called: Arepanrix (H1N1) (TN)

[Classification]
  Anatomical Therapeutic Chemical (ATC) classification > J ANTIINFECTIVES FOR SYSTEMIC USE > J07 VACCINES > J07B VIRAL VACCINES > J07BB Influenza vaccines > J07BB02 Influenza, inactivated, split virus or surface antigen
  New drug approvals in Japan [br08318.html] > Drugs with new active ingredients

[Comment]
  H1N1 influenza
  ATC code: J07BB02

[Cross-references]
  PubChem: 124490465
  » Japanese version   » Back
